Glutathione biosynthesis in Vibrio vulnificus (strain YJ016)

Class: Sulfur metabolism

Sub-pathway: glutathione from L-cysteine and L-glutamate
Step 1 of 2: Glutamate--cysteine ligase, gene gshA (VV2794), UniProt Q7MHS5, EC 6.3.2.2
  L-cysteine + L-glutamate + ATP = gamma-L-glutamyl-L-cysteine + ADP + phosphate + H(+) [RHEA:13285]
  Evidence for the pathway: by sequence model
Step 2 of 2: Glutathione synthetase, gene gshB (VV2868), UniProt Q7MHK1, EC 6.3.2.3
  gamma-L-glutamyl-L-cysteine + glycine + ATP = glutathione + ADP + phosphate + H(+) [RHEA:13557]
  Cofactors: Mg(2+), Mn(2+)
  Evidence for the pathway: by sequence model
